Amino acids and related molecules in Pseudomonas aeruginosa PAO1
Subsystem of Published model iMO1056, a genome-scale metabolic model of Pseudomonas aeruginosa PAO1. It holds 5 reactions and 7 genes.
The model file names no subsystems; reactions are grouped by the subsystem or pathway that their identifiers have in BiGG, VMH, KEGG or MetaCyc, so a group may be only a fragment of its pathway.

- (R)-2,3-Dihydroxy-3-methylpentanoate → (R)-2-Oxo-3-methylpentanoate + H2O in the cytosol. dihydroxy-acid dehydratase (2,3-dihydroxy-3-methylpentanoate), encoded by ilvD.
- H2O + L-Isoleucine + NAD+ ⇌ (R)-2-Oxo-3-methylpentanoate + H+ + NADH + Ammonium in the cytosol. isoleucine dehydrogenase (EC 1.4.1.20, 1.4.1.9), encoded by ldh.
- 1,2-dihydroxy-3-keto-5-methylthiopentene + O2 → 3-Methylthiopropionate + Carbon monoxide + Formate in the cytosol. 1,2-dihydroxy-3-keto-5-methylthiopentene dioxygenase (3-methylthiopropionate), encoded by PA1684.
- N-Formyl-L-methionine + H2O → Formate + L-Methionine in the cytosol. formylmethionine deformylase (EC 3.5.1.31), encoded by PA1122.
- 3-Hydroxy-2-methylpropanoate + NAD+ → 2-Methyl-3-oxopropanoate + H+ + NADH in the cytosol. 3-hydroxyisobutyrate dehydrogenase, encoded by mmsB or PA0743 or PA2199.

Genes: ilvD, PA1684, PA1122, mmsB, PA0743, PA2199, ldh